MetaCyc pathway: (-)-maackiain biosynthesis

12 reactions in ModelSEED biochemistry, ordered through shared intermediates.

1. rxn02156 | formononetin,NADPH:oxygen oxidoreductase (3'-hydroxylating) | NADPH + O2 + H+ + Formononetin => H2O + NADP + Calycosin | EC 1.14.13.52
2. rxn07559 | calycosin,NADPH:oxygen oxidoreductase (methylenedioxy-bridge-forming) | Calycosin => 2 H+ + Pseudobaptigenin | EC 1.14.21.8; dG'0 -11.3 +/- 0.5 kcal/mol (eQuilibrator)
3. rxn07560 | isoflavone,NADPH:oxygen oxidoreductase (2'-hydroxylating) | NADPH + O2 + H+ + Pseudobaptigenin => H2O + NADP + DMI | EC 1.14.13.53, 1.14.13.89
4. rxn07565 | (-)-sophorol:NADP+ oxidoreductase | NADPH + H+ + DMI => NADP + (-)-Sophorol | EC 1.3.1.45
5. rxn07566 | (-)-maackiain:NADP+ 2'-oxidoreductase | NADPH + H+ + (-)-Sophorol => H2O + NADP + (-)-Maackiain | EC 1.1.1.246
6. rxn44632 | unnamed reaction | (3R)-3-(6-hydroxy-2H-1,3-benzodioxol-5-yl)-3,4-dihydro-2H-1-benzopyran-4,7-diol => H2O + (-)-Maackiain
7. rxn46741 | unnamed reaction | NADP + (3R)-3-(6-hydroxy-2H-1,3-benzodioxol-5-yl)-3,4-dihydro-2H-1-benzopyran-4,7-diol <=> NADPH + H+ + (-)-Sophorol | dG'0 2.1 +/- 0.4 kcal/mol (eQuilibrator)
8. rxn38373 | RXN-3766.n | NADP + (-)-Sophorol <=> NADPH + 2 H+ + 2',7-Dihydroxy-4',5'-methylenedioxyisoflavone | EC 1.3.1.45
9. rxn47444 | unnamed reaction | O2 + Formononetin + Reduced flavin <=> H2O + H+ + Calycosin + Flavin
10. rxn45189 | unnamed reaction | O2 + Calycosin + Reduced flavin <=> 2 H2O + H+ + Pseudobaptigenin + Flavin
11. rxn23877 | RXN-3765.n | NADPH + O2 + H+ + Pseudobaptigenin => H2O + NADP + 2',7-Dihydroxy-4',5'-methylenedioxyisoflavone | EC 1.14.13.53
12. rxn47582 | unnamed reaction | O2 + Pseudobaptigenin + Reduced flavin <=> H2O + H+ + Flavin + 2',7-Dihydroxy-4',5'-methylenedioxyisoflavone

Classes: Isoflavonoid Phytoalexin Biosynthesis; Isoflavonoid Biosynthesis; Phytoalexin Biosynthesis; Flavonoid Biosynthesis; Phenylpropanoid Derivative Biosynthesis; Secondary Metabolite Biosynthesis

Contained in: superpathway of formononetin derivative biosynthesis; superpathway of pterocarpan biosynthesis (via formononetin)